# Prostaglandin F2a
Organism: Homo sapiens

Receptors in cell-cell communication lists:
PTGFR (Prostaglandin F2-alpha receptor): listed by MEBOCOST, MetaLinksDB; metabolite receptor; metabolite activation
SLC22A1 (Solute carrier family 22 member 1): listed by MEBOCOST; metabolite transporter
SLC22A2 (Solute carrier family 22 member 2): listed by MEBOCOST; metabolite transporter